# ILKAP
Organism: Homo sapiens
Identifier: Q9H0C8
Protein name: Integrin-linked kinase-associated serine/threonine phosphatase 2C

Regulation collected from pathway and interaction resources:
ILK (Scaffold protein ILK) acts on ILKAP [Adhesome, HPRD, Lit-BM-17, PhosphoPoint, Wang; PMID 11331582]
MAPK1 (Mitogen-activated protein kinase 1) acts on ILKAP [Kinexus; PMID 15206906]
MAPK3 (Mitogen-activated protein kinase 3) acts on ILKAP [Kinexus; PMID 15206906]
Signalling regulators without a cited paper, each acts on ILKAP: ACVR1, BMPR1B, TGFBR1 [PhosphoPoint]
AR (Androgen receptor) regulates transcription of ILKAP [HTRIdb; PMID 20610535]
Phosphorylation at Thr315 by MAPK1 [KEA; PMID 15206906]; MAPK3 [KEA; PMID 15206906]
Phosphorylation at Thr333 by MAPK1 [KEA; PMID 15206906]; MAPK3 [KEA; PMID 15206906]

Intercellular roles and location: intracellular